EC 3.1.3.7: 3'(2'),5'-bisphosphate nucleotidase (BRENDA) (part 1 of 2)
Reaction: adenosine 3',5'-bisphosphate + H2O = AMP + phosphate
Class: Hydrolases > Acting on ester bonds > Phosphoric-monoester hydrolases
Synonyms: nucleotidase, phosphoadenylate 3'-, phosphoadenylate 3'-nucleotidase, 3'(2'),5'-bisphosphonucleoside 3'(2')-phosphohydrolase, 3'-phosphoadenylylsulfate 3'-phosphatase, adenosine-3',5'-bisphosphate 3'-phosphohydrolase, DPNPase, 3'(2'),5-bisphosphonucleoside 3'(2')-phosphohydrolase, Halotolerance protein tol1, PAPase, 3'(2')-phosphoadenosine 5โ€™-phosphate phosphatase, PAP-phosphatease, 3โ€™-phosphoesterase, 3โ€™-phosphoadenosine-5โ€™-phosphatase, Dhal2p, bisphosphate 3'-nucleotidase, BPNT1, PDE2, 3(2),5-bisphosphate nucleotidase, BPntase, 3-phosphoadenosine-5-phosphatase, HalA, 3-phosphoadenosine 5-phosphate phosphatase, 3'-phosphoadenosine 5'-phosphate phosphatase, CysQ, 3'-PAPase, 3'(2'),5'-bisphosphate nucleotidase, AHL, Rv2131c, 3'-phosphoadenosine-5'-phosphatase, PAP 3'-phosphatase, 3'-phosphoadenosine 5'-phosphate 3'-phosphatase, gPAPP, GhHL1, Cv1693, bisphosphate 3'-nucleotidase 1, Hal2, met22, 3',5'-bisphosphate nucleotidase, MTCY270.37, PAP phosphatase, Rv2837c, NrnA, BPNT-1, Yeast 3',5'-bisphosphate nucleotidase, YND, 3'(2'),5'-bisphosphate nucleotidase 1, FIERY1
BRENDA pathways: degradation of aromatic, nitrogen containing compounds; glycolysis; photosynthesis
KEGG pathways: Aminobenzoate degradation; Biosynthesis of secondary metabolites; Carbon fixation in photosynthetic organisms; Fructose and mannose metabolism; Glycolysis / Gluconeogenesis; Inositol phosphate metabolism; Methane metabolism; Microbial metabolism in diverse environments; Pentose phosphate pathway; Sulfur metabolism
MetaCyc pathways: Calvin-Benson-Bassham cycle; D-myo-inositol (1,4,5)-trisphosphate degradation; formaldehyde assimilation III (dihydroxyacetone cycle); gluconeogenesis I; gluconeogenesis III; glycolysis I (from glucose 6-phosphate); glycolysis II (from fructose 6-phosphate); sucrose biosynthesis I (from photosynthesis)

Protein:
- Auxenochlorella pyrenoidosa, Oryctolagus cuniculus, Rattus norvegicus, Saccharomyces cerevisiae, Solanum lycopersicum, Debaryomyces hansenii, Escherichia coli [Lik-Shing Tsang 1976, Brunngraber 1958, Ribeiro 1990, Murguia 1995, Aggarwal 2006, Fukuda 2007, Aggarwal 2008]
- GenBank U40433; Arabidopsis thaliana [Quintero 1996]
- KP767, KP812, KP656, KP801, KP803; Schizosaccharomyces pombe [Miyamoto 2000]
- recombinantly expressed in yeast; Homo sapiens [Spiegelberg 2005]
- A0A0H2XFX6; Staphylococcus aureus, Staphylococcus aureus USA300 [Bowman 2016]
- AHL (Q38945); Arabidopsis thaliana [Cheong 2007]
- bpnt-1 (Q23493); Caenorhabditis elegans [Meisel 2016]
- BPNT1 (O95861); Homo sapiens [Yenush 2000, Li 2018]
- BPNT1 (O95861) (GenBank AF125042); Homo sapiens [Spiegelberg 1999]
- Bpnt1 (Q9Z0S1); Mus musculus [Hudson 2014, Hudson 2013]
- Bpnt1 (Q9Z0S1) (GenBank AF125043); Mus musculus [Spiegelberg 1999]
- Bpnt2 (Q80V26); Mus musculus [Frederick 2008]
- CV_1693 (Q7NXD4); Chromobacterium violaceum, Chromobacterium violaceum DSM 30191 [Cummings 2014]
- cysQ (P9WKJ1); Mycobacterium tuberculosis, Mycobacterium tuberculosis H37Rv [Hatzios 2008, Erickson 2015]
- halA (Q3LS17) (formerly known as Arthrospira platensis); Arthrospira platensis [Zhang 2006]
- MET22 (P32179); Saccharomyces cerevisiae [Patel 2002, Yang 2014, Liu 2017]
- nrnA (P71615) (bifunctional oligoribonuclease and PAP phosphatase, enzyme has a DHH/DHHA1 domein); Mycobacterium tuberculosis, Mycobacterium tuberculosis H37Rv [Manikandan 2014]
- PNKP (Q9VHS0); Drosophila melanogaster [Betti 2001]
- Q8VWZ6; Gossypium hirsutum, Gossypium hirsutum CRI 12 [Lu 2010]
- Q94FY6, Q94G04; Zea mays [Betti 2001]
- RHL (P0C5A3) (GenBank U33283); Oryza sativa [Peng 1995]
- SAL1 (Q42546); Arabidopsis thaliana [Kim 2009]
- ZDP (Q84JE8); Arabidopsis thaliana [Betti 2001]

Reaction and mechanism:
- adenosine 3',5'-bisphosphate + H2O = AMP + phosphate (mechanism); Saccharomyces cerevisiae [Patel 2002]
- adenosine 3',5'-bisphosphate + H2O = AMP + phosphate (proposed catalytic mechanism for CysQ, Asp50 deprotonates Thr96 that deprotonates the water (ligating a Mg2+), which attacks the phosphate, the pentacovalent 3'-phosphate transition state is stabilized by the three Mg2+ ions, overview); Mycobacterium tuberculosis [Erickson 2015]

Natural substrates and products:
- 3'-phosphoadenosine 5'-phosphate 3'-phosphatase plays a role in the formation of skeletal elements derived through endochondral ossification; Mus musculus [Frederick 2008]
- adenosine 3',5'-bisphosphate is not the primary substrate, the enzyme may be important for response to salt stress; Oryza sativa [Peng 1995]
- the enzyme mediates lithium toxicity effects; Homo sapiens [Spiegelberg 2005]
- adenosine 3',5'-bisphosphate + H2O -> adenosine 5'-phosphate + phosphate (the activity of enzyme is required while 3'-phosphoadenosine 5'-phosphate is a potent inhibitor of a variety of enzymes that use 3'-phosphoadenosine 5'-phosphate as cosubstrate); Homo sapiens [Yenush 2000]
- adenosine 3',5'-bisphosphate + H2O -> AMP + phosphate; Mycobacterium tuberculosis, Mycobacterium tuberculosis H37Rv, Caenorhabditis elegans [Erickson 2015, Meisel 2016]

Substrates and products:
- GhHL1 protein efficiently hydrolyzes 3'(2'),5'-bisphosphate nucleotide and 3'(2'),5'-bisphosphate nucleotide sulfate, at 128% of 3'(2'),5'-bisphosphate nucleotide levels, but has low or no activity with other tested compounds including 3'-AMP, 5'-AMP, or ADP. Purified recombinant GhHL1 protein dephosphorylates both 3',5'-bisphosphate nucleotide and inositol 1,4-bisphosphate, demonstrating dual 3',5'-bisphosphate nucleotidase and inositol polyphosphate 1-phosphatase activities, substrate specificity, overview; Gossypium hirsutum, Gossypium hirsutum CRI 12 [Lu 2010]
- Mtb CysQ can dephosphorylate myo-inositol 1-phosphate (IMP), fructose 1,6-bisphosphate (FBP), and 3'-phosphoadenosine 5'-monophosphate (PAP), but the catalytic efficiency is 1700 and 15000fold greater for PAP over FBP and IMP, respectively. AMP and phosphate enzyme binding structures, overview. The specificity of a 5'-phosphate or bis-phosphate sugars for CysQ can likely come from a conserved positively charged residue, Lys190 in CysQ, that ion pairs with the nonhydrolyzed phosphate; Mycobacterium tuberculosis, Mycobacterium tuberculosis H37Rv [Erickson 2015]
- enzyme has c-di-AMP specific phosphodiesterase activity. It hydrolyzes c-di-AMP to 5'-AMP in two steps. First, it linearizes c-di-AMP into pApA , reaction of EC 3.1.4.59, which is further hydrolyzed to 5'-AMP, reaction of EC 3.1.4.60; Mycobacterium tuberculosis, Mycobacterium tuberculosis H37Rv [Manikandan 2014]
- enzyme is promiscuous and is able to hydrolyze several 3',5'-bisphosphonucleotides such as pGp, pCp, pUp, and pIp, and 2'-deoxynucleotides with comparable catalytic efficiency. In addition, it is capable of hydrolyzing short oligonucleotides such as (pdA)5, albeit at rates much lower than that of adenosine 3',5'-bisphosphate; Chromobacterium violaceum, Chromobacterium violaceum DSM 30191 [Cummings 2014]
- glycerol phosphate, D-glucose-1-phosphate, D-glucose-6-phosphate, D-fructose-1-phosphate, D-fructose 1,6-bisphosphate, D-fructose-6-phosphate, ADP, 5'-AMP, ATP, NAD+, NMN+, bis-p-nitrophenol phosphate are no substrates; Escherichia coli [Fukuda 2007]
- isoform additonally hydrolyses cyclic di-AMP, reaction of EC 3.1.4.59. No substrate: ATP; Staphylococcus aureus, Staphylococcus aureus USA300 [Bowman 2016]
- not: 3-AMP, ATP, NADP, O-phospho-L-serine, phosphoglycolic acid, L-histidinol phosphate; Zea mays [Betti 2001]
- 2'-AMP + H2O -> ? (10% relative activity compared to NADP+); Escherichia coli [Fukuda 2007]
- 2'-deoxyadenosine 3',5'-bisphosphate + H2O -> 2'-deoxyadenosine 5'-phosphate + phosphate; Chromobacterium violaceum, Chromobacterium violaceum DSM 30191 [Cummings 2014]
- 2'-deoxycytidine 3',5'-bisphosphate + H2O -> 2'-deoxycytidine 5'-phosphate + phosphate; Chromobacterium violaceum, Chromobacterium violaceum DSM 30191 [Cummings 2014]
- 2'-deoxyguanosine 3',5'-bisphosphate + H2O -> 2'-deoxyguanosine 5'-phosphate + phosphate; Chromobacterium violaceum [Cummings 2014]
- 2'-deoxythymidine 3',5'-bisphosphate + H2O -> 2'-deoxythymidine 5'-phosphate + phosphate; Chromobacterium violaceum [Cummings 2014]
- 2'-deoxyuridine 3',5'-bisphosphate + H2O -> 2'-deoxyuridine 5'-phosphate + phosphate; Chromobacterium violaceum [Cummings 2014]
- 3'-AMP + H2O -> ? (84% relative activity compared to NADP+); Escherichia coli [Fukuda 2007]
- 3'-phosphoadenosine 5'-phosphate + H2 -> AMP + phosphate; Saccharomyces cerevisiae [Yang 2014]
- 3'-phosphoadenosine 5'-phosphosulfate + H2O -> adenosine 5'-phosphosulfate + phosphate; Zea mays [Betti 2001]
- 3'-phosphoadenosine 5'-phosphosulfate + H2O -> adenosine 5'-phosphosulfate + phosphate (67% enzyme activity in comparison to 3'-phosphoadenosine 5'-phosphate as substrate); Zea mays [Betti 2001]
- 5'-ADP + H2O -> ?; Arthrospira platensis [Zhang 2006]
- 5'-phosphoadenylyl-(3'->5')-adenosine + H2O -> ? + phosphate; Chromobacterium violaceum [Cummings 2014]
- adenosine 2',5'-bisphosphate + H2O -> adenosine 5'-phosphate + phosphate; Auxenochlorella pyrenoidosa, Arabidopsis thaliana, Oryza sativa, Rattus norvegicus, Saccharomyces cerevisiae, Homo sapiens, Schizosaccharomyces pombe [Lik-Shing Tsang 1976, Quintero 1996, Peng 1995, Ribeiro 1990, Murguia 1995, Yenush 2000, Miyamoto 2000, Cheong 2007]
- adenosine 2',5'-bisphosphate + H2O -> adenosine 5'-phosphate + phosphate (100% in comparison to 3'-phosphoadenosine 5'-phosphate as substrate); Zea mays [Betti 2001]
- adenosine 2',5'-bisphosphate + H2O -> adenosine 5'-phosphate + phosphate (829% relative activity compared to NADP+); Escherichia coli [Fukuda 2007]
- adenosine 2',5'-bisphosphate + H2O -> adenosine 5'-phosphate + phosphate (only 6% enzyme activity in comparison to 3'-phosphoadenosine 5'-phosphate as substrate); Zea mays [Betti 2001]
- adenosine 3',5'-bisphosphate + H2O -> adenosine 5'-phosphate + phosphate; Auxenochlorella pyrenoidosa, Oryctolagus cuniculus, Arabidopsis thaliana, Oryza sativa, Homo sapiens, Mus musculus, Rattus norvegicus, Saccharomyces cerevisiae, Solanum lycopersicum, Schizosaccharomyces pombe, Zea mays, Debaryomyces hansenii, Gossypium hirsutum, Gossypium hirsutum CRI 12, Chromobacterium violaceum, Chromobacterium violaceum DSM 30191 [Lik-Shing Tsang 1976, Brunngraber 1958, Quintero 1996, Peng 1995, Spiegelberg 1999, Ribeiro 1990, Murguia 1995, Yenush 2000, Miyamoto 2000, Betti 2001, Patel 2002, Aggarwal 2008, Cheong 2007, Frederick 2008, Lu 2010, Cummings 2014]
- adenosine 3',5'-bisphosphate + H2O -> adenosine 5'-phosphate + phosphate (100% activity); Arthrospira platensis [Zhang 2006]
- adenosine 3',5'-bisphosphate + H2O -> adenosine 5'-phosphate + phosphate (607% relative activity compared to NADP+); Escherichia coli [Fukuda 2007]
- adenosine 3',5'-bisphosphate + H2O -> adenosine 5'-phosphate + phosphate (best substrate); Mycobacterium tuberculosis, Mycobacterium tuberculosis H37Rv [Hatzios 2008]
- adenosine 3',5'-bisphosphate + H2O -> AMP + phosphate; Staphylococcus aureus, Staphylococcus aureus USA300, Mycobacterium tuberculosis, Mycobacterium tuberculosis H37Rv [Bowman 2016, Manikandan 2014]
- adenosine 3',5'-bisphosphate + H2O -> AMP + phosphate (i.e. PAP); Mycobacterium tuberculosis, Mycobacterium tuberculosis H37Rv [Erickson 2015]
- adenosine 3',5'-bisphosphate sulfate + H2O -> adenosine 5'-phosphate sulfate + phosphate; Gossypium hirsutum, Gossypium hirsutum CRI 12 [Lu 2010]
- adenosine 3'-phosphate 5'-phosphosulfate + H2O -> adenosine 5'-phosphosulfate + phosphate; Auxenochlorella pyrenoidosa, Oryctolagus cuniculus, Arabidopsis thaliana, Oryza sativa, Rattus norvegicus, Saccharomyces cerevisiae [Lik-Shing Tsang 1976, Brunngraber 1958, Quintero 1996, Peng 1995, Ribeiro 1990, Murguia 1995]
- adenosine 3'-phosphate 5'-phosphosulfate + H2O -> adenosine 5'-phosphosulfate + phosphate (42% activity compared to adenosine 3',5'bisphosphate); Arthrospira platensis [Zhang 2006]
- CoA + H2O -> ?; Auxenochlorella pyrenoidosa [Lik-Shing Tsang 1976]
- cytidine 3',5'-bisphosphate + H2O -> cytidine 5'-phosphate + phosphate; Chromobacterium violaceum [Cummings 2014]
- D-fructose 1,6-bisphosphate + H2O -> ?; Mycobacterium tuberculosis, Mycobacterium tuberculosis H37Rv [Hatzios 2008]
- D-fructose 1,6-bisphosphate + H2O -> ? (122% relative activity compared to NADP+); Escherichia coli [Fukuda 2007]
- D-myo-inositol 2-phosphate + H2O -> D-myo-inositol + phosphate (9% relative activity compared to NADP+); Escherichia coli [Fukuda 2007]
- D-myo-inositol monophosphate + H2O -> D-myo-inositol + phosphate; Mycobacterium tuberculosis, Mycobacterium tuberculosis H37Rv [Hatzios 2008]
- D-myo-inositol monophosphate + H2O -> D-myo-inositol + phosphate (13% relative activity compared to NADP+); Escherichia coli [Fukuda 2007]
- D-myo-inositol-1,4,5-trisphosphate + H2O -> ? (14% relative activity compared to NADP+); Escherichia coli [Fukuda 2007]
- D-myo-inositol-1,4-bisphosphate + H2O -> ? (485% relative activity compared to NADP+); Escherichia coli [Fukuda 2007]
- guanosine 2',5'-bisphosphate + H2O -> guanosine 2'-phosphate + phosphate; Auxenochlorella pyrenoidosa [Lik-Shing Tsang 1976]
- guanosine 3',5'-bisphosphate + H2O -> guanosine 5'-phosphate + phosphate; Auxenochlorella pyrenoidosa, Chromobacterium violaceum, Chromobacterium violaceum DSM 30191 [Lik-Shing Tsang 1976, Cummings 2014]
- inositol 1,3,4-trisphosphate + H2O -> ?; Schizosaccharomyces pombe [Miyamoto 2000]
- inositol 1,3,4-trisphosphate + H2O -> inositol 3,4-bisphosphate + phosphate; Arabidopsis thaliana, Mus musculus [Quintero 1996, Spiegelberg 1999]
- inositol 1,4-bisphosphate + H2O -> inositol 4-phosphate + phosphate; Arabidopsis thaliana, Mus musculus, Schizosaccharomyces pombe, Zea mays [Quintero 1996, Spiegelberg 1999, Miyamoto 2000, Betti 2001]
- inositol-1,4-bisphosphate + H2O -> inositol 4-phosphate + phosphate; Homo sapiens [Yenush 2000]
- inositol-1,4-bisphosphate + H2O -> inositol 4-phosphate + phosphate (5.6% activity compared to adenosine 3',5'bisphosphate); Arthrospira platensis [Zhang 2006]
- N6-methyl-5'-phosphoadenylyl-(3'->5')-adenosine + H2O -> ? + phosphate; Chromobacterium violaceum [Cummings 2014]
- NADP+ + H2O -> NAD+ + phosphate (100% activity); Escherichia coli [Fukuda 2007]
- NADPH + H2O -> NADH + phosphate (145% relative activity compared to NADP+); Escherichia coli [Fukuda 2007]
- p-nitrophenyl phosphate -> p-nitrophenol + phosphate (21% relative activity compared to NADP+); Escherichia coli [Fukuda 2007]
- thymidine 3',5'-bisphosphate + H2O -> thymidine 5'-phosphate + phosphate; Chromobacterium violaceum [Cummings 2014]
- uridine 3',5'-bisphosphate + H2O -> uridine 5'-phosphate + phosphate; Chromobacterium violaceum [Cummings 2014]

Metals and ions:
- GhHL1 is Mg2+-dependent and cation-sensitive; Gossypium hirsutum [Lu 2010]
- Ca2+ (activates slightly); Auxenochlorella pyrenoidosa [Lik-Shing Tsang 1976]
- Ca2+ (activates, enzyme binding structure, overview); Mycobacterium tuberculosis [Erickson 2015]
- Mg2+ (activates); Auxenochlorella pyrenoidosa, Oryza sativa [Lik-Shing Tsang 1976, Peng 1995]
- Mg2+ (activates, three Mg2+ ions binding in the active site are required to form a productive enzyme, enzyme binding structure, overview); Mycobacterium tuberculosis [Erickson 2015]
- Mg2+ (dependend on); Oryza sativa, Saccharomyces cerevisiae [Peng 1995, Murguia 1995]
- Mg2+ (dependent on, optimal at 2 mM); Gossypium hirsutum [Lu 2010]
- Mg2+ (in the presence of 10 mM MgCl2, CysQ shows maximum activities of 3'-PAPase and NADP(H)ase at pH 6.4 and pH 8.0, respectively); Escherichia coli [Fukuda 2007]
- Mg2+ (required); Schizosaccharomyces pombe, Zea mays, Saccharomyces cerevisiae [Miyamoto 2000, Betti 2001, Patel 2002]
- Mg2+ (required for activity, optimal activity observed between pH 8.5 and pH 9.5, using 0.5 mM Mg2+); Mycobacterium tuberculosis [Hatzios 2008]
- Mg2+ (required, optimal concentration of 1 mM); Homo sapiens [Yenush 2000]
- Mg2+ (strict requirement); Rattus norvegicus [Ribeiro 1990]
- Mg2+ (the activity increases over increasing concentrations of Mg2+ to reach its optimal values in the presence of 2 to 2.5 mM Mg2+); Arthrospira platensis [Zhang 2006]
- Mn2+ (enzyme has a trinuclear metal center in the active site with three Mn2+ ions); Chromobacterium violaceum [Cummings 2014]

Activators (+):
- K+; Schizosaccharomyces pombe [Miyamoto 2000]

Inhibitors (-):
- 5'-AMP; Auxenochlorella pyrenoidosa [Lik-Shing Tsang 1976]
- adenosine 5'-phosphosulfate (slight); Auxenochlorella pyrenoidosa [Lik-Shing Tsang 1976]
- adenosine-3',5'-bisphosphate (inhibition at high concentration); Auxenochlorella pyrenoidosa [Lik-Shing Tsang 1976]
- Ca2+; Oryza sativa, Zea mays [Peng 1995, Betti 2001]
- Ca2+ (competitive to Mg2+. Inhibition by Ca2+can be prevented by addition of Mg2+); Saccharomyces cerevisiae [Yang 2014]
- Ca2+ (in presence of Mg2+); Auxenochlorella pyrenoidosa [Lik-Shing Tsang 1976]
- dithiothreitol (slight); Auxenochlorella pyrenoidosa [Lik-Shing Tsang 1976]
- guanosine pentaphosphate; Staphylococcus aureus [Bowman 2016]
- inositol 1,4-bisphosphate; Homo sapiens, Mus musculus [Spiegelberg 1999]
- K+; Zea mays [Betti 2001]
- Li+; Arabidopsis thaliana, Oryza sativa, Mus musculus, Saccharomyces cerevisiae, Solanum lycopersicum, Homo sapiens, Schizosaccharomyces pombe, Zea mays, Arthrospira platensis, Debaryomyces hansenii [Quintero 1996, Peng 1995, Spiegelberg 1999, Murguia 1995, Yenush 2000, Miyamoto 2000, Betti 2001, Zhang 2006, Aggarwal 2008]
- Li+ (a lithium-sensitive enzyme, the ASJ neurons are selectively and reversibly inhibited by lithium, molecular mechanism by which loss of BPNT-1 leads to dysfunction of the ASJ neuron, overview); Caenorhabditis elegans [Meisel 2016]
- Li+ (inhibited by lithium in vitro); Mus musculus [Frederick 2008]
- Li+ (mechanism of lithium inhibition); Saccharomyces cerevisiae [Patel 2002]
- Li+ (the Li+ ion displaces Mg2+ ion, specifically the Mg2+ ion at metal site 2, and is thought to stabilize the phosphate-bound product. Enzyme binding structure, overview); Mycobacterium tuberculosis [Erickson 2015]
- LiCl; Escherichia coli [Fukuda 2007]
- Mg2+ (activity is decreased to approximately 70% in the presence of 10 mM MgCl2); Escherichia coli [Fukuda 2007]
- Na+; Arabidopsis thaliana, Oryza sativa, Saccharomyces cerevisiae, Schizosaccharomyces pombe, Zea mays, Arthrospira platensis, Debaryomyces hansenii [Quintero 1996, Peng 1995, Murguia 1995, Miyamoto 2000, Betti 2001, Patel 2002, Zhang 2006, Aggarwal 2008]
- Na+ (slight); Auxenochlorella pyrenoidosa [Lik-Shing Tsang 1976]

Ki:
- 0.09 mM for Ca2+ (pH 8.1, 30°C); Zea mays [Betti 2001]
- 0.174 mM for Li+ (in 50 mM Bis-Tris (pH 6.5), 0.05 mM MnCl2, 100 mM KCl); Mus musculus [Frederick 2008]
- 0.3 mM for Li+ (pH 7.5, 30°C, substrate: adenosine 3,5-bisphosphate); Homo sapiens [Yenush 2000]
- 0.35 mM for Ca2+ (pH 8.1, 30°C); Zea mays [Betti 2001]
- 0.6 mM for Li+ (pH 7.5, 30°C, substrate: inositol-1,4-bisphosphate); Homo sapiens [Yenush 2000]
- 1.6 mM for Li+ (pH 8.1, 30°C); Zea mays [Betti 2001]
- 140 mM for K+ (pH 8.1, 30°C); Zea mays [Betti 2001]
- 160 mM for Na+ (pH 8.1, 30°C); Zea mays [Betti 2001]
- 20 mM for Li+ (pH 8.1, 30°C); Zea mays [Betti 2001]

IC50:
- 0.035 mM for Ca2+ (pH 8.0, temperature not specified in the publication); Saccharomyces cerevisiae [Yang 2014]
- 0.05 mM for LiCl (using adenosine 3',5'-bisphosphate as a substrate); Escherichia coli [Fukuda 2007]
- 0.15 mM for LiCl (using adenosine 2',5'-bisphosphate as a substrate); Escherichia coli [Fukuda 2007]
- 180 mM for Na+ (wild type enzyme, in 50 mM Tris-MES, pH 7.5, 0.5 mM magnesium acetate for 30 min at 30°C); Debaryomyces hansenii [Aggarwal 2008]
- 2.4 mM for Li+ (wild type enzyme, in 50 mM Tris-MES, pH 7.5, 0.5 mM magnesium acetate for 30 min at 30°C); Debaryomyces hansenii [Aggarwal 2008]
- 3.6 mM for Li+ (in 50 mM Tris (pH 8.0), 2 mM MgCl2, at 30°C); Arthrospira platensis [Zhang 2006]
- 600 mM for Na+ (in 50 mM Tris (pH 8.0), 2 mM MgCl2, at 30°C); Arthrospira platensis [Zhang 2006]

KM:
- 0.00025 mM for 3'-phosphoadenosine 5'-phosphate (pH 8.0, temperature not specified in the publication); Saccharomyces cerevisiae [Yang 2014]
- 0.0004 mM for inositol-1,4-bisphosphate (pH 7.5, 30°C); Homo sapiens [Yenush 2000]
- 0.000475 mM for adenosine 3',5'-bisphosphate (native enzyme); Mus musculus [Spiegelberg 1999]
- 0.00052 mM for adenosine 3',5'-bisphosphate (recombinant enzyme); Mus musculus [Spiegelberg 1999]
- 0.001 mM for adenosine 3',5'-bisphosphate (pH 7.5, 30°C); Homo sapiens [Yenush 2000]
- 0.0015 mM for adenosine 3',5'-bisphosphate (pH 7.5, 3°C); Chromobacterium violaceum [Cummings 2014]
- 0.0016 mM for 5'-phosphoadenylyl-(3'->5')-adenosine (pH 7.5, 3°C); Chromobacterium violaceum [Cummings 2014]
- 0.0052 mM for 2'-deoxyguanosine 3',5'-bisphosphate (pH 7.5, 3°C); Chromobacterium violaceum [Cummings 2014]
- 0.0054 mM for N6-methyl-5'-phosphoadenylyl-(3'->5')-adenosine (pH 7.5, 3°C); Chromobacterium violaceum [Cummings 2014]
- 0.007 mM for adenosine 2',5'-bisphosphate; Rattus norvegicus [Ribeiro 1990]
- 0.0081 mM for adenosine 3',5'-bisphosphate (in 50 mM Tris buffer, pH 8.5, 0.5 mM Mg2+); Mycobacterium tuberculosis [Hatzios 2008]
- 0.0088 mM for uridine 3',5'-bisphosphate (pH 7.5, 3°C); Chromobacterium violaceum [Cummings 2014]
- 0.0093 mM for thymidine 3',5'-bisphosphate (pH 7.5, 3°C); Chromobacterium violaceum [Cummings 2014]
- 0.01 mM for adenosine 3',5'-bisphosphate; Rattus norvegicus [Ribeiro 1990]
- 0.0102 mM for 2'-deoxyadenosine 3',5'-bisphosphate (pH 7.5, 3°C); Chromobacterium violaceum [Cummings 2014]
- 0.01704 mM for adenosine 3',5'-bisphosphate (wild type enzyme, in 50 mM Tris-MES, pH 7.5, 0.5 mM magnesium acetate for 30 min at 30°C); Debaryomyces hansenii [Aggarwal 2008]
- 0.0173 mM for guanosine 3',5'-bisphosphate (pH 7.5, 3°C); Chromobacterium violaceum [Cummings 2014]
- 0.022 mM for 2'-deoxythymidine 3',5'-bisphosphate (pH 7.5, 3°C); Chromobacterium violaceum [Cummings 2014]
- 0.026 mM for 2'-deoxycytidine 3',5'-bisphosphate (pH 7.5, 3°C); Chromobacterium violaceum [Cummings 2014]
- 0.02646 mM for adenosine 3',5'-bisphosphate (mutant enzyme E301K, in 50 mM Tris-MES, pH 7.5, 0.5 mM magnesium acetate for 30 min at 30°C); Debaryomyces hansenii [Aggarwal 2008]
- 0.029 mM for 2'-deoxyuridine 3',5'-bisphosphate (pH 7.5, 3°C); Chromobacterium violaceum [Cummings 2014]
- 0.033 mM for adenosine 3',5'-bisphosphate (pH 8.1, 30°C); Zea mays [Betti 2001]
- 0.07299 mM for adenosine 3',5'-bisphosphate (mutant enzyme V131A, in 50 mM Tris-MES, pH 7.5, 0.5 mM magnesium acetate for 30 min at 30°C); Debaryomyces hansenii [Aggarwal 2008]
- 0.077 mM for inositol 1,4-bisphosphate (pH 7.8, 30°C); Schizosaccharomyces pombe [Miyamoto 2000]
- 0.09 mM for inositol 1,4-bisphosphate; Arabidopsis thaliana [Quintero 1996]
- 0.1 mM for adenosine 3'-phosphate 5'-phosphosulfate; Oryza sativa [Peng 1995]
- 0.1 mM for inositol 1,3,4-trisphosphate; Mus musculus [Spiegelberg 1999]
- 0.113 mM for inositol 1,4-bisphosphate; Mus musculus [Spiegelberg 1999]
- 0.126 mM for adenosine 3',5'-bisphosphate (pH 8.1, 30°C); Zea mays [Betti 2001]
- 0.14 mM for adenosine 2',5'-bisphosphate (in 10 mM HEPES pH 7.0); Escherichia coli [Fukuda 2007]
- 0.2 mM for Guanosine 2',5'-bisphosphate; Auxenochlorella pyrenoidosa [Lik-Shing Tsang 1976]
- 0.24 mM for adenosine 3',5'-bisphosphate; Auxenochlorella pyrenoidosa [Lik-Shing Tsang 1976]
- 0.24 mM for adenosine 3',5'-bisphosphate (in 10 mM HEPES pH 7.0); Escherichia coli [Fukuda 2007]
- 0.25 mM for adenosine 3'-phosphate 5'-phosphosulfate; Auxenochlorella pyrenoidosa [Lik-Shing Tsang 1976]
- 0.25 mM for guanosine-3',5'-bisphosphate; Auxenochlorella pyrenoidosa [Lik-Shing Tsang 1976]
- 0.566 mM for D-fructose 1,6-bisphosphate (in 50 mM Tris buffer, pH 8.5, 0.5 mM Mg2+); Mycobacterium tuberculosis [Hatzios 2008]
- 0.61 mM for adenosine 3'-phosphate 5'-phosphosulfate (in 50 mM Tris (pH 8.0), 2 mM MgCl2, at 30°C); Arthrospira platensis [Zhang 2006]
- 1.03 mM for adenosine 3',5'-bisphosphate (in 50 mM Tris (pH 8.0), 2 mM MgCl2, at 30°C); Arthrospira platensis [Zhang 2006]
- 1.17 mM for D-fructose 1,6-bisphosphate (in 10 mM HEPES pH 7.0); Escherichia coli [Fukuda 2007]
- 2.13 mM for NADPH (in 10 mM HEPES pH 7.0); Escherichia coli [Fukuda 2007]
- 2.7 mM for NADP+ (in 10 mM HEPES pH 7.0); Escherichia coli [Fukuda 2007]
- 41.5 mM for 5'-ADP (in 50 mM Tris (pH 8.0), 2 mM MgCl2, at 30°C); Arthrospira platensis [Zhang 2006]
- 7.11 mM for D-myo-inositol monophosphate (in 50 mM Tris buffer, pH 8.5, 0.5 mM Mg2+); Mycobacterium tuberculosis [Hatzios 2008]

kcat:
- 0.05 s-1 for 5'-phosphoadenylyl-(3'->5')-adenosine (pH 7.5, 3°C); Chromobacterium violaceum [Cummings 2014]
- 0.069 s-1 for adenosine 3',5'-bisphosphate (mutant enzyme E301K, in 50 mM Tris-MES, pH 7.5, 0.5 mM magnesium acetate for 30 min at 30°C); Debaryomyces hansenii [Aggarwal 2008]
- 0.24 s-1 for D-fructose 1,6-bisphosphate (in 50 mM Tris buffer, pH 8.5, 0.5 mM Mg2+); Mycobacterium tuberculosis [Hatzios 2008]
- 0.31 s-1 for D-myo-inositol monophosphate (in 50 mM Tris buffer, pH 8.5, 0.5 mM Mg2+); Mycobacterium tuberculosis [Hatzios 2008]
- 0.7 s-1 for NADP+ (in 10 mM HEPES pH 7.0); Escherichia coli [Fukuda 2007]
- 1.1 s-1 for D-fructose 1,6-bisphosphate (in 10 mM HEPES pH 7.0); Escherichia coli [Fukuda 2007]
- 1.45 s-1 for NADPH (in 10 mM HEPES pH 7.0); Escherichia coli [Fukuda 2007]
- 1.465 s-1 for adenosine 3',5'-bisphosphate (mutant enzyme V131A, in 50 mM Tris-MES, pH 7.5, 0.5 mM magnesium acetate for 30 min at 30°C); Debaryomyces hansenii [Aggarwal 2008]
- 1.921 s-1 for adenosine 3',5'-bisphosphate (wild type enzyme, in 50 mM Tris-MES, pH 7.5, 0.5 mM magnesium acetate for 30 min at 30°C); Debaryomyces hansenii [Aggarwal 2008]
- 11 s-1 for 3'-phosphoadenosine 5'-phosphate (pH 8.0, temperature not specified in the publication); Saccharomyces cerevisiae [Yang 2014]
- 11.4 s-1 for adenosine 3',5'-bisphosphate (in 10 mM HEPES pH 7.0); Escherichia coli [Fukuda 2007]
- 11.6 s-1 for N6-methyl-5'-phosphoadenylyl-(3'->5')-adenosine (pH 7.5, 3°C); Chromobacterium violaceum [Cummings 2014]
- 12.3 s-1 for guanosine 3',5'-bisphosphate (pH 7.5, 3°C); Chromobacterium violaceum [Cummings 2014]
- 13.2 s-1 for adenosine 2',5'-bisphosphate (in 10 mM HEPES pH 7.0); Escherichia coli [Fukuda 2007]
- 2.94 s-1 for adenosine 3',5'-bisphosphate (wild type enzyme, in 50 mM Tris-MES, pH 7.5, 0.5 mM magnesium acetate for 30 min at 30°C); Debaryomyces hansenii [Aggarwal 2008]
- 22 s-1 for adenosine 3',5'-bisphosphate (pH 7.5, 3°C); Chromobacterium violaceum [Cummings 2014]
- 3.3 s-1 for thymidine 3',5'-bisphosphate (pH 7.5, 3°C); Chromobacterium violaceum [Cummings 2014]
- 4.2 s-1 for 2'-deoxyguanosine 3',5'-bisphosphate (pH 7.5, 3°C); Chromobacterium violaceum [Cummings 2014]
- 4.3 s-1 for 2'-deoxythymidine 3',5'-bisphosphate (pH 7.5, 3°C); Chromobacterium violaceum [Cummings 2014]
- 5.2 s-1 for 2'-deoxyuridine 3',5'-bisphosphate (pH 7.5, 3°C); Chromobacterium violaceum [Cummings 2014]
- 5.4 s-1 for adenosine 3',5'-bisphosphate (in 50 mM Tris buffer, pH 8.5, 0.5 mM Mg2+); Mycobacterium tuberculosis [Hatzios 2008]
- 5.4 s-1 for uridine 3',5'-bisphosphate (pH 7.5, 3°C); Chromobacterium violaceum [Cummings 2014]
- 6.08 s-1 for adenosine 3',5'-bisphosphate (mutant enzyme V131A, in 50 mM Tris-MES, pH 7.5, 0.5 mM magnesium acetate for 30 min at 30°C); Debaryomyces hansenii [Aggarwal 2008]
- 7.1 s-1 for 2'-deoxyadenosine 3',5'-bisphosphate (pH 7.5, 3°C); Chromobacterium violaceum [Cummings 2014]
- 9.4 s-1 for 2'-deoxycytidine 3',5'-bisphosphate (pH 7.5, 3°C); Chromobacterium violaceum [Cummings 2014]

References:
[Lik-Shing Tsang 1976] Lik-Shing Tsang, M.; Schiff, J.A. Properties of enzyme fraction A from Chlorella and copurification of 3 (2 ), 5-biphosphonucleoside 3 (2 )-phosphohydrolase, adenosine 5 phosphosulfate sulfohydrolase and adenosine-5-phosphosulfate cyclase activities (1976), Eur. J. Biochem., 65, 113-121.
[Brunngraber 1958] Brunngraber, E.G. Nucleotides involved in the enzymatic conjugation of phenols with sulfate (1958), J. Biol. Chem., 233, 472-477.
[Quintero 1996] Quintero, F.J.; Garciadeblas, B.; Rodriguez-Navarro, A. The SAL1 gene of Arabidopsis, encoding an enzyme with 3 (2 ),5-bisphosphate nucleotidase and inositol polyphosphate 1-phosphatase activities, increases salt tolerance in yeast (1996), Plant Cell, 8, 529-537.
[Peng 1995] Peng, Z.; Verma, D.P.S. A rice HAL2-like gene encodes a Ca(2+)-sensitive 3 (2 ),5-diphosphonucleoside 3 (2 )-phosphohydrolase and complements yeast met22 and Escherichia coli cysQ mutations (1995), J. Biol. Chem., 270, 29105-29110.
[Spiegelberg 1999] Spiegelberg, B.D.; Xiong, J.P.; Smith, J.J.; Gu, R.F.; York, J.D. Cloning and characterization of a mammalian lithium-sensitive bisphosphate 3-nucleotidase inhibited by inositol 1,4-bisphosphate (1999), J. Biol. Chem., 274, 13619-13628.
[Ribeiro 1990] Ribeiro, J.M.; Ruiz, A.; Sillero, A.; Sillero, M.G. A low Km nucleoside 3 (2 ),5-bisphosphate 3 (2 )-phosphohydrolase from rat liver (1990), Biochimie, 72, 227-234.
[Murguia 1995] Murguia, J.R.; Belles, J.M.; Serrano, R. A salt-sensitive 3 (2 ),5-bisphosphate nucleotidase involved in sulfate activation (1995), Science, 267, 232-234.
[Yenush 2000] Yenush, L.; Belles, J.M.; Lopez-Coronado, J.M.; Gil-Mascarell, R.; Serrano, R.; Rodriguez, P.L. A novel target of lithium therapy (2000), FEBS Lett., 467, 321-325.
[Miyamoto 2000] Miyamoto, R.; Sugiura, R.; Kamitani, S.; Yada, T.; Lu, Y.; Sio, S.O.; Asakura, M.; Matsuhisa, A.; Shuntoh, H.; Kuno, T. Tol1, a fission yeast phosphomonoesterase, is an in vivo target of lithium, and its deletion leads to sulfite auxotrophy (2000), J. Bacteriol., 182, 3619-3625.
[Betti 2001] Betti, M.; Petrucco, S.; Bolchi, A.; Dieci, G.; Ottonello, S. A plant 3'-phosphoesterase involved in the repair of DNA strand breaks generated by oxidative damage (2001), J. Biol. Chem., 276, 18038-18045.
[Patel 2002] Patel, S.; Martinez-Ripoll, M.; Blundell, T.L.; Albert, A. Structural enzymology of Li(+)-sensitive/Mg(2+)-dependent phosphatases (2002), J. Mol. Biol., 320, 1087-1094.
[Aggarwal 2006] Aggarwal, M.; Mondal, A.K. Role of N-terminal hydrophobic region in modulating the subcellular localization and enzyme activity of the bisphosphate nucleotidase from Debaryomyces hansenii (2006), Eukaryot. Cell, 5, 262-271.
[Spiegelberg 2005] Spiegelberg, B.D.; Dela Cruz, J.; Law, T.H.; York, J.D. Alteration of lithium pharmacology through manipulation of phosphoadenosine phosphate metabolism (2005), J. Biol. Chem., 280, 5400-5405.
[Zhang 2006] Zhang, J.Y.; Zou, J.; Bao, Q.; Chen, W.L.; Wang, L.; Yang, H.; Zhang, C.C. A lithium-sensitive and sodium-tolerant 3-phosphoadenosine-5-phosphatase encoded by halA from the cyanobacterium Arthrospira platensis is closely related to its counterparts from yeasts and plants (2006), Appl. Environ. Microbiol., 72, 245-251.
[Fukuda 2007] Fukuda, C.; Kawai, S.; Murata, K. NADP(H) phosphatase activities of archaeal inositol monophosphatase and eubacterial 3-phosphoadenosine 5-phosphate phosphatase (2007), Appl. Environ. Microbiol., 73, 5447-5452.
[Aggarwal 2008] Aggarwal, M.; Kishan, K.V.; Mondal, A.K. Creation of salt-insensitive 3(2),5-bisphosphate nucleotidase by modeling and mutagenesis approach (2008), Arch. Biochem. Biophys., 469, 174-183.
[Cheong 2007] Cheong, J.J.; Hwang, I.; Rhee, S.; Moon, T.W.; Choi, Y.D.; Kwon, H.B. Complementation of an E. coli cysteine auxotrophic mutant for the structural modification study of 3(2),5-bisphosphate nucleotidase (2007), Biotechnol. Lett., 29, 913-918.
[Frederick 2008] Frederick, J.P.; Tafari, A.T.; Wu, S.M.; Megosh, L.C.; Chiou, S.T.; Irving, R.P.; York, J.D. A role for a lithium-inhibited Golgi nucleotidase in skeletal development and sulfation (2008), Proc. Natl. Acad. Sci. USA, 105, 11605-11612.
[Hatzios 2008] Hatzios, S.K.; Iavarone, A.T.; Bertozzi, C.R. Rv2131c from Mycobacterium tuberculosis is a CysQ 3'-phosphoadenosine-5'-phosphatase (2008), Biochemistry, 47, 5823-5831.
[Lu 2010] Lu, S.Y.; Zhao, G.R.; Wu, A.M.; Jenks, M.A.; Zhang, S.; Liu, J.Y. Molecular cloning of a cotton phosphatase gene and its functional characterization (2010), Biochemistry (Moscow), 75, 85-94.
[Kim 2009] Kim, B.H.; von Arnim, A.G. FIERY1 regulates light-mediated repression of cell elongation and flowering time via its 3(2),5-bisphosphate nucleotidase activity (2009), Plant J., 58, 208-219.
[Hudson 2014] Hudson, B.H.; York, J.D. Tissue-specific regulation of 3-nucleotide hydrolysis and nucleolar architecture (2014), Adv. Biol. Regul., 54, 208-213.
[Cummings 2014] Cummings, J.A.; Vetting, M.; Ghodge, S.V.; Xu, C.; Hillerich, B.; Seidel, R.D.; Almo, S.C.; Raushel, F.M. Prospecting for unannotated enzymes: discovery of a 3',5'-nucleotide bisphosphate phosphatase within the amidohydrolase superfamily (2014), Biochemistry, 53, 591-600.
[Hudson 2013] Hudson, B.H.; Frederick, J.P.; Drake, L.Y.; Megosh, L.C.; Irving, R.P.; York, J.D. Role for cytoplasmic nucleotide hydrolysis in hepatic function and protein synthesis (2013), Proc. Natl. Acad. Sci. USA, 110, 5040-5045.
[Yang 2014] Yang, Y.; Ma, J.; Yang, Y.; Zhang, X.; Wang, Y.; Yang, L.; Sun, M. Yeast 3,5-bisphosphate nucleotidase: an affinity tag for protein purification (2014), Protein Expr. Purif., 97, 81-87.
[Erickson 2015] Erickson, A.I.; Sarsam, R.D.; Fisher, A.J. Crystal structures of Mycobacterium tuberculosis CysQ, with substrate and products Bound (2015), Biochemistry, 54, 6830-6841 .
[Meisel 2016] Meisel, J.D.; Kim, D.H. Inhibition of lithium-sensitive phosphatase BPNT-1 causes selective neuronal dysfunction in C. elegans (2016), Curr. Biol., 26, 1922-1928 .
[Bowman 2016] Bowman, L.; Zeden, M.S.; Schuster, C.F.; Kaever, V.; Gruendling, A. New insights into the cyclic di-adenosine monophosphate (c-di-AMP) degradation pathway and the requirement of the cyclic dinucleotide for acid stress resistance in Staphylococcus aureus (2016), J. Biol. Chem., 291, 26970-26986 .
[Liu 2017] Liu, Y.; Sun, M.-H.; Shao, S.-K.; Deng, G. An affinity-based aqueous two-phase mixed micellar system and its purification of yeast 3',5'-bisphosphate nucleotidase (2017), J. Chromatogr. B, 1060, 215-220 .
[Manikandan 2014] Manikandan, K.; Sabareesh, V.; Singh, N.; Saigal, K.; Mechold, U.; Sinha, K. Two-step synthesis and hydrolysis of cyclic di-AMP in Mycobacterium tuberculosis (2014), PLoS ONE, 9, e86096 .
[Li 2018] Li, W.; Jia, H.; Li, Q.; Cui, J.; Li, R.; Zou, Z.; Hong, X. Glycerophosphatidylcholine PC(36 1) absence and 3'-phosphoadenylate (pAp) accumulation are hallmarks of the human glioma metabolome (2018), Sci. Rep., 8, 14783 .